Reaction: H2O + N(omega)-amino-L-Arginine <-> L-Citrulline + Hydrazine (SABIO-RK)
MetaNetX Reaction: MNXR133440

Pseudomonas aeruginosa: arginine deiminase (EC 3.5.3.6), arcA (P13981). Source: Kinetic analysis of Pseudomonas aeruginosa arginine deiminase mutants and alternate substrates provides insight into structural determinants of function (PMID 16430212).
  - N(omega)-amino-L-Arginine + H2O => L-Citrulline + Hydrazine; rate law Michaelis-Menten; recombinant; pH 5.6, 25 °C; kcat 7 ± 2 s^-1, concentration(N(omega)-amino-L-Arginine) 0.025 to 0.5 M, concentration(unknown compound) 1e-06 M, Km(N(omega)-amino-L-Arginine) 0.05 ± 0.02 M, kcat/Km(N(omega)-amino-L-Arginine) 140 M^-1 s^-1